BioModels BIOMD0000000920, file Jarrett2015_orignal.xml: Jarrett2015 - Modelling the interaction between immune response, bacterial dynamics and inflammatory damage

Organism: Mus musculus
Publication: PMID 24814512
Annotated as: GO:0050727, EFO:0005681, EFO:0000602

Mathematical model of pro- and anti-inflammatory response, inflammation/damage and infection dynamics in BALB/c mouse with Staphylococcal aureus infection.

Compartments: BALB/c Mouse (size 1) EFO:0000602

Species
- B: initial 1; fixed; EFO:0005681
- P: initial 1; fixed; GO:0006954; GO:0050729; BTO:0001678; BTO:0005655
- I: initial 3; fixed; NCIT:C3137
- A: initial 1; fixed; GO:0006954; GO:0050728; BTO:0004520

Rules and equations
- d(B)/dt = (g * (1 - B / K_B) + alpha_4 * I - beta_4 * P) * B + exp((-1) * gamma * time)
- d(P)/dt = (alpha_1 * I + rho_1 * B) * (1 - P) - (beta_1 * A + mu_1 * (1 - B / K_B)) * P
- d(I)/dt = alpha_3 * P + rho_2 * B - (beta_3 * A + mu_3) * I
- d(A)/dt = alpha_2 * P - (beta_2 * I + mu_2 * (1 - B / K_B)) * A

Parameters
alpha_1 = 0.27; rho_1 = 0.2; beta_1 = 0.01; mu_1 = 0.12; K_B = 1; alpha_2 = 0.11; beta_2 = 0.135; mu_2 = 0.25; alpha_3 = 1.05; beta_3 = 2; rho_2 = 0.45; mu_3 = 0.0174
g = 0.9; alpha_4 = 1.5; beta_4 = 5; gamma = 0.01